One subsystem of Recon3D, a genome-scale metabolic model of Homo sapiens, version 3.01: 50 reactions.

1. R Group Artificial Flux (C16:1)
   FADH2 [mitochondrion] + Palmitoleyl Coenzyme A [cytosol] => FAD [mitochondrion] + R Group 1 Coenzyme A [cytosol]

2. R Total Flux 3 Position
   R Group 1 Coenzyme A + R Group 2 Coenzyme A => 2 R Total 3 Coenzyme A  (cytosol)

3. R Group Coenzyme A Ligase
   H2O + R Total 3 Coenzyme A => H+ + CoA + R Total 3 Position  (cytosol)
   Note: HR fatty acid metabolism - R groups = acyl groups, Rtotal, Rtotal2, Rtotal3 correspond to three possible acyl groups added to glycerol Carbon stoichiometry normalized wrt C16 R1 - C16 groups R2 - essential FA + associated derivatives R3 - non-essential, dietary FA (C18) R4 - monounsaturated FA R5 -other (C26, C24) NJ

4. R Group to Palmitate Conversion
   R Total 3 Coenzyme A => Palmitoyl Coenzyme A (N-C16:0 Coenzyme A)  (cytosol)
   Note: cytosolic conversion of pooled FA into palmitate (so subsequent transport into mit w/ FA oxidation can occur). Since Carbon stoichiometry normalized wrt C16 ratio between Rgroupcoa and pmtcoa is 1:1 HR fatty acid metabolism - R groups = acyl groups, Rtotal, Rtotal2, Rtotal3 correspond to three possible acyl groups added to glycerol R1 - C16 groups R2 - essential FA + associated derivatives R3 - non-essential, dietary FA (C18) R4 - monounsaturated FA R5 -other (C26, C24) NJ

5. R Group Artificial Flux
   Palmitoyl Coenzyme A (N-C16:0 Coenzyme A) => R Group 1 Coenzyme A  (cytosol)

6. R Total Flux
   R Group 1 Coenzyme A => R Total Coenzyme A  (cytosol)
   Note: User defined, tissue specific fluxes that can be customized w/ various ratios of R1 through R5 NJ

7. R Group Coenzyme A Ligase
   H2O + R Total Coenzyme A => H+ + CoA + R Total  (cytosol)
   Note: HR fatty acid metabolism - R groups = acyl groups, Rtotal, Rtotal2, Rtotal3 correspond to three possible acyl groups added to glycerol Carbon stoichiometry normalized wrt C16 R1 - C16 groups R2 - essential FA + associated derivatives R3 - non-essential, dietary FA (C18) R4 - monounsaturated FA R5 -other (C26, C24) NJ

8. R Group to Palmitate Conversion
   R Total Coenzyme A => Palmitoyl Coenzyme A (N-C16:0 Coenzyme A)  (cytosol)
   Note: cytosolic conversion of pooled FA into palmitate (so subsequent transport into mit w/ FA oxidation can occur). Since Carbon stoichiometry normalized wrt C16 ratio between Rgroupcoa and pmtcoa is 1:1 HR fatty acid metabolism - R groups = acyl groups, Rtotal, Rtotal2, Rtotal3 correspond to three possible acyl groups added to glycerol R1 - C16 groups R2 - essential FA + associated derivatives R3 - non-essential, dietary FA (C18) R4 - monounsaturated FA R5 -other (C26, C24) NJ

9. R Group Artificial Flux
   Myristoyl Coenzyme A => 0.875 R Group 1 Coenzyme A  (cytosol)

10. R Group Artificial Flux (C18:3, N-3)
   H+ [mitochondrion] + NADPH [mitochondrion] + 2 FADH2 [mitochondrion] + Alpha-Linolenoyl Coenzyme A [cytosol] => NADP+ [mitochondrion] + 2 FAD [mitochondrion] + 1.125 R Group 2 Coenzyme A [cytosol]

11. R Total Flux 2 Position
   R Group 2 Coenzyme A + R Group 4 Coenzyme A => 2 R Total 2 Coenzyme A  (cytosol)

12. R Group Coenzyme A Ligase
   H2O + R Total 2 Coenzyme A => H+ + CoA + R Total 2 Position  (cytosol)
   Note: HR fatty acid metabolism - R groups = acyl groups, Rtotal, Rtotal2, Rtotal3 correspond to three possible acyl groups added to glycerol Carbon stoichiometry normalized wrt C16 R1 - C16 groups R2 - essential FA + associated derivatives R3 - non-essential, dietary FA (C18) R4 - monounsaturated FA R5 -other (C26, C24) NJ

13. R Group to Palmitate Conversion
   R Total 2 Coenzyme A => Palmitoyl Coenzyme A (N-C16:0 Coenzyme A)  (cytosol)
   Note: cytosolic conversion of pooled FA into palmitate (so subsequent transport into mit w/ FA oxidation can occur). Since Carbon stoichiometry normalized wrt C16 ratio between Rgroupcoa and pmtcoa is 1:1 HR fatty acid metabolism - R groups = acyl groups, Rtotal, Rtotal2, Rtotal3 correspond to three possible acyl groups added to glycerol R1 - C16 groups R2 - essential FA + associated derivatives R3 - non-essential, dietary FA (C18) R4 - monounsaturated FA R5 -other (C26, C24) NJ

14. R Total Flux
   R Group 2 Coenzyme A => R Total Coenzyme A  (cytosol)
   Note: User defined, tissue specific fluxes that can be customized w/ various ratios of R1 through R5 NJ

15. R Group Artificial Flux
   H+ [mitochondrion] + NADPH [mitochondrion] + 2 FADH2 [mitochondrion] + Gamma-Linolenoyl Coenzyme A [cytosol] => NADP+ [mitochondrion] + 2 FAD [mitochondrion] + 1.125 R Group 2 Coenzyme A [cytosol]

16. R Group Artificial Flux
   2 H+ [mitochondrion] + 2 NADPH [mitochondrion] + 2 FADH2 [mitochondrion] + Stearidonoyl Coenzyme A [cytosol] => 2 NADP+ [mitochondrion] + 2 FAD [mitochondrion] + 1.125 R Group 2 Coenzyme A [cytosol]

17. R Group Artificial Flux
   H+ [mitochondrion] + NADPH [mitochondrion] + 2 FADH2 [mitochondrion] + Dihomo-Gamma-Linolenyl Coenzyme A [cytosol] => NADP+ [mitochondrion] + 2 FAD [mitochondrion] + 1.25 R Group 2 Coenzyme A [cytosol]

18. R Group Artificial Flux
   2 H+ [mitochondrion] + 2 NADPH [mitochondrion] + 2 FADH2 [mitochondrion] + Arachidonoyl Coenzyme A [cytosol] => 2 NADP+ [mitochondrion] + 2 FAD [mitochondrion] + 1.25 R Group 2 Coenzyme A [cytosol]

19. R Group Artificial Flux
   Arachidoyl Coenzyme A => 1.25 R Group 2 Coenzyme A  (cytosol)

20. R Group Artificial Flux
   2 H+ [mitochondrion] + 2 NADPH [mitochondrion] + 3 FADH2 [mitochondrion] + Eicosa-5,8,11,14,17-All-Cis-Pentaenoyl Coenzyme A [cytosol] => 2 NADP+ [mitochondrion] + 3 FAD [mitochondrion] + 1.25 R Group 2 Coenzyme A [cytosol]

21. R Group Artificial Flux
   2 H+ [mitochondrion] + 2 NADPH [mitochondrion] + 2 FADH2 [mitochondrion] + Adrenoyl Coenzyme A [cytosol] => 2 NADP+ [mitochondrion] + 2 FAD [mitochondrion] + 1.375 R Group 2 Coenzyme A [cytosol]

22. R Group Artificial Flux
   H+ [mitochondrion] + NADPH [mitochondrion] + FADH2 [mitochondrion] + Linoleic Coenzyme A [cytosol] => NADP+ [mitochondrion] + FAD [mitochondrion] + 1.125 R Group 2 Coenzyme A [cytosol]

23. R Group Artificial Flux
   2 H+ [mitochondrion] + 2 NADPH [mitochondrion] + 3 FADH2 [mitochondrion] + Docosa-7,10,13,16,19-All-Cis-Pentaenoyl Coenzyme A [cytosol] => 2 NADP+ [mitochondrion] + 3 FAD [mitochondrion] + 1.375 R Group 2 Coenzyme A [cytosol]

24. R Group Artificial Flux
   2 H+ [mitochondrion] + 2 NADPH [mitochondrion] + 3 FADH2 [mitochondrion] + (4Z,7Z,10Z,13Z,16Z)-Docosapentaenoyl Coenzyme A [cytosol] => 2 NADP+ [mitochondrion] + 3 FAD [mitochondrion] + 1.375 R Group 2 Coenzyme A [cytosol]

25. R Group Artificial Flux
   3 H+ [mitochondrion] + 3 NADPH [mitochondrion] + 3 FADH2 [mitochondrion] + Cervonyl Coenzyme A [cytosol] => 3 NADP+ [mitochondrion] + 3 FAD [mitochondrion] + 1.375 R Group 2 Coenzyme A [cytosol]

26. R Group Artificial Flux
   Stearoyl Coenzyme A (N-C18:0 Coenzyme A) => 1.125 R Group 3 Coenzyme A  (cytosol)

27. R Total Flux
   R Group 3 Coenzyme A => R Total Coenzyme A  (cytosol)
   Note: User defined, tissue specific fluxes that can be customized w/ various ratios of R1 through R5 NJ

28. R Group Artificial Flux
   FADH2 [mitochondrion] + Octadecenoyl Coenzyme A (N-C18:1 Coenzyme A) [cytosol] => FAD [mitochondrion] + 1.125 R Group 3 Coenzyme A [cytosol]

29. R Group Artificial Flux
   FADH2 [mitochondrion] + 11-Octadecenoyl Coenzyme A [cytosol] => FAD [mitochondrion] + 1.125 R Group 3 Coenzyme A [cytosol]

30. R Group Artificial Flux
   2 FADH2 [mitochondrion] + (6Z,9Z)-Octadecadienoyl Coenzyme A [cytosol] => 2 FAD [mitochondrion] + 1.125 R Group 3 Coenzyme A [cytosol]

31. R Group Artificial Flux
   FADH2 [mitochondrion] + Palmitoleyl Coenzyme A [cytosol] => FAD [mitochondrion] + R Group 4 Coenzyme A [cytosol]

32. R Total Flux
   R Group 4 Coenzyme A => R Total Coenzyme A  (cytosol)
   Note: User defined, tissue specific fluxes that can be customized w/ various ratios of R1 through R5 NJ

33. R Group Artificial Flux
   FADH2 [mitochondrion] + Octadecenoyl Coenzyme A (N-C18:1 Coenzyme A) [cytosol] => FAD [mitochondrion] + 1.125 R Group 4 Coenzyme A [cytosol]

34. R Group Artificial Flux
   FADH2 [mitochondrion] + 11-Octadecenoyl Coenzyme A [cytosol] => FAD [mitochondrion] + 1.125 R Group 4 Coenzyme A [cytosol]

35. R Group Artificial Flux
   2 FADH2 [mitochondrion] + (6Z,9Z)-Octadecadienoyl Coenzyme A [cytosol] => 2 FAD [mitochondrion] + 1.125 R Group 4 Coenzyme A [cytosol]

36. R Group Artificial Flux
   FADH2 [mitochondrion] + Cis-15-Tetracosenoyl Coenzyme A [cytosol] => FAD [mitochondrion] + 1.5 R Group 4 Coenzyme A [cytosol]

37. R Group Artificial Flux
   FADH2 [mitochondrion] + (2E)-Octadecenoyl Coenzyme A [cytosol] => FAD [mitochondrion] + 1.125 R Group 4 Coenzyme A [cytosol]

38. R Group Artificial Flux
   Tetracosanoyl Coenzyme A => 1.5 R Group 5 Coenzyme A  (cytosol)

39. R Total Flux
   R Group 5 Coenzyme A => R Total Coenzyme A  (cytosol)
   Note: User defined, tissue specific fluxes that can be customized w/ various ratios of R1 through R5 NJ

40. R Group Artificial Flux
   Hexacosanoyl Coenzyme A => 1.625 R Group 5 Coenzyme A  (cytosol)

41. R Group Artificial Flux
   2 H+ [mitochondrion] + 2 NADPH [mitochondrion] + 2 FADH2 [mitochondrion] + (8Z,11Z,14Z,17Z)-Eicosatetraenoyl Coenzyme A [cytosol] => 2 NADP+ [mitochondrion] + 2 FAD [mitochondrion] + 1.25 R Group 5 Coenzyme A [cytosol]

42. R Group Artificial Flux
   2 H+ [mitochondrion] + 2 NADPH [mitochondrion] + 3 FADH2 [mitochondrion] + Tetracosa-6,9,12,15,18-All-Cis-Pentaenoyl Coenzyme A [cytosol] => 2 NADP+ [mitochondrion] + 3 FAD [mitochondrion] + 1.5 R Group 5 Coenzyme A [cytosol]

43. R Group Artificial Flux
   2 H+ [mitochondrion] + 2 NADPH [mitochondrion] + 3 FADH2 [mitochondrion] + (9Z,12Z,15Z,18Z,21Z)-Tetracosapentaenoyl Coenzyme A [cytosol] => 2 NADP+ [mitochondrion] + 3 FAD [mitochondrion] + 1.5 R Group 5 Coenzyme A [cytosol]

44. R Group Artificial Flux
   2 H+ [mitochondrion] + 2 NADPH [mitochondrion] + 2 FADH2 [mitochondrion] + (9Z,12Z,15Z,18Z)-Tetracosatetraenoyl Coenzyme A [cytosol] => 2 NADP+ [mitochondrion] + 2 FAD [mitochondrion] + 1.5 R Group 5 Coenzyme A [cytosol]

45. R Group Artificial Flux
   3 H+ [mitochondrion] + 3 NADPH [mitochondrion] + 3 FADH2 [mitochondrion] + Tetracosa-6,9,12,15,18,21-All-Cis-Hexaenoyl Coenzyme A [cytosol] => 3 NADP+ [mitochondrion] + 3 FAD [mitochondrion] + 1.5 R Group 5 Coenzyme A [cytosol]

46. R Group Artificial Flux
   FADH2 [mitochondrion] + Trans-Hexadec-2-Enoyl Coenzyme A [cytosol] => FAD [mitochondrion] + R Group 6 Coenzyme A [cytosol]

47. R Total Flux
   R Group 6 Coenzyme A => R Total Coenzyme A  (cytosol)
   Note: User defined, tissue specific fluxes that can be customized w/ various ratios of R1 through R6 NJ

48. R Group to Palmitate Conversion
   R Total Coenzyme A => Palmitoyl Coenzyme A (N-C16:0 Coenzyme A)  (mitochondrion)
   Note: cytosolic conversion of pooled FA into palmitate (so subsequent transport into mit w/ FA oxidation can occur). Since Carbon stoichiometry normalized wrt C16 ratio between Rgroupcoa and pmtcoa is 1:1 HR fatty acid metabolism - R groups = acyl groups, Rtotal, Rtotal2, Rtotal3 correspond to three possible acyl groups added to glycerol R1 - C16 groups R2 - essential FA + associated derivatives R3 - non-essential, dietary FA (C18) R4 - monounsaturated FA R5 -other (C26, C24) NJ

49. R Group to Palmitate Conversion
   R Total 2 Coenzyme A => Palmitoyl Coenzyme A (N-C16:0 Coenzyme A)  (mitochondrion)
   Note: cytosolic conversion of pooled FA into palmitate (so subsequent transport into mit w/ FA oxidation can occur). Since Carbon stoichiometry normalized wrt C16 ratio between Rgroupcoa and pmtcoa is 1:1 HR fatty acid metabolism - R groups = acyl groups, Rtotal, Rtotal2, Rtotal3 correspond to three possible acyl groups added to glycerol R1 - C16 groups R2 - essential FA + associated derivatives R3 - non-essential, dietary FA (C18) R4 - monounsaturated FA R5 -other (C26, C24) NJ

50. R Group to Palmitate Conversion
   R Total 3 Coenzyme A => Palmitoyl Coenzyme A (N-C16:0 Coenzyme A)  (mitochondrion)
   Note: cytosolic conversion of pooled FA into palmitate (so subsequent transport into mit w/ FA oxidation can occur). Since Carbon stoichiometry normalized wrt C16 ratio between Rgroupcoa and pmtcoa is 1:1 HR fatty acid metabolism - R groups = acyl groups, Rtotal, Rtotal2, Rtotal3 correspond to three possible acyl groups added to glycerol R1 - C16 groups R2 - essential FA + associated derivatives R3 - non-essential, dietary FA (C18) R4 - monounsaturated FA R5 -other (C26, C24) NJ

Subsystem: R group synthesis